# Igsf10
Organism: Mus musculus
Protein name: Immunoglobulin superfamily member 10

Receptors in cell-cell communication lists:
1. Cd200r2: listed by LIANA mouse consensus
2. Cd200r4 (Cell surface glycoprotein CD200 receptor 4): listed by LIANA mouse consensus
3. Mag (Myelin-associated glycoprotein): listed by LIANA mouse consensus
4. Slamf9 (SLAM family member 9): listed by LIANA mouse consensus